MNXR103848: RE3243

Reaction: (2E,9Z)-octadecadienoyl-CoA + H2O = 3(S)-hydroxy-cis-9-octadecenoyl-CoA
Mass and charge balanced.
Compounds:
- (2E,9Z)-octadecadienoyl-CoA (MNXM1101947; chebi:77553), C39H62N7O17P3S, charge -4, SMILES CCCCCCCC/C=C\CCCCC/C=C/C(=O)SCCNC(=O)CCNC(=O)[C@H](O)C(C)(C)COP(=O)([O-])OP(=O)([O-])OC[C@H]1O[C@@H](N2C=NC3=C2N=CN=C3N)[C@H](O)[C@@H]1OP(=O)([O-])[O-]
- H2O (WATER; mnx:WATER), H2O, charge 0, SMILES [H]O[H]
- 3(S)-hydroxy-cis-9-octadecenoyl-CoA (MNXM163175; biggM:CE5161), C39H64N7O18P3S, charge -4, SMILES CCCCCCCC/C=C\CCCCCC(O)CC(=O)SCCNC(=O)CCNC(=O)C(O)C(C)(C)COP(=O)([O-])OP(=O)([O-])OCC1O[C@H](N2C=NC3=C2N=CN=C3N)C(O)C1OP(=O)([O-])[O-]

The same reaction in each source database:
- BiGG RE3243C (RE3243): H2O H2O + Trans,cis-2,9-octadecadienoyl-CoA = 3(S)-hydroxy-cis-9-octadecenoyl-CoA
- BiGG RE3243R (RE3243): H2O H2O + Trans,cis-2,9-octadecadienoyl-CoA = 3(S)-hydroxy-cis-9-octadecenoyl-CoA
